RHEA:32915: sn-glycero-3-phospho-1D-myo-inositol(out) = sn-glycero-3-phospho-1D-myo-inositol(in)

Left side:
- sn-glycero-3-phospho-1D-myo-inositol [1-(sn-glycero-3-O-phosphonato)-1D-myo-inositol] (outside): CHEBI:58444; formula C9H18O11P, charge -1; SMILES O=P([O-])(OC[C@H](O)CO)O[C@@H]1[C@H](O)[C@H](O)[C@@H](O)[C@H](O)[C@H]1O
Right side:
- sn-glycero-3-phospho-1D-myo-inositol [1-(sn-glycero-3-O-phosphonato)-1D-myo-inositol] (inside): CHEBI:58444; formula C9H18O11P, charge -1; SMILES O=P([O-])(OC[C@H](O)CO)O[C@@H]1[C@H](O)[C@H](O)[C@@H](O)[C@H](O)[C@H]1O
Reaction SMILES (left to right): O=P([O-])(OC[C@H](O)CO)O[C@@H]1[C@H](O)[C@H](O)[C@@H](O)[C@H](O)[C@H]1O>>O=P([O-])(OC[C@H](O)CO)O[C@@H]1[C@H](O)[C@H](O)[C@@H](O)[C@H](O)[C@H]1O
Status: approved, transport across a membrane, chemically balanced.

Enzymes curated in Swiss-Prot (3 proteins, 3 organisms):
- Candida albicans (strain SC5314 / ATCC MYA-2876) (Yeast): GIT1, Glycerophosphoinositol permease 1 (Q59Q30; physiological direction left-to-right; experimental; PMID:21984707)
- Saccharomyces cerevisiae (strain ATCC 204508 / S288c) (Baker's yeast): GIT1, Glycerophosphoinositol transporter 1 (P25346; physiological direction left-to-right; experimental; PMID:16141200)
- Schizosaccharomyces pombe (strain 972 / ATCC 24843) (Fission yeast): tgp1, Plasma membrane glycerophosphodiester transmembrane transporter Tgp1 (O94342; physiological direction left-to-right; by similarity)

Literature: PMID:9691030
